Ortholog: acyl-CoA dehydrogenase
KEGG ortholog K06445
Symbol: fadE
EC: 1.3.99.-

Reactions catalysed:
* Butanoyl-CoA + FAD <=> FADH2 + Crotonoyl-CoA (R01175)
* Palmitoyl-CoA + FAD <=> trans-Hexadec-2-enoyl-CoA + FADH2 (R01279)
* Octanoyl-CoA + FAD <=> trans-Oct-2-enoyl-CoA + FADH2 (R03777)
* Lauroyl-CoA + FAD <=> 2-trans-Dodecenoyl-CoA + FADH2 (R03857)
* Tetradecanoyl-CoA + FAD <=> trans-Tetradec-2-enoyl-CoA + FADH2 (R03990)
* Hexanoyl-CoA + FAD <=> trans-Hex-2-enoyl-CoA + FADH2 (R04751)
* Decanoyl-CoA + FAD <=> trans-Dec-2-enoyl-CoA + FADH2 (R04754)

Pathways:
* Fatty acid degradation (map00071)
* Metabolic pathways (map01100)
* Fatty acid metabolism (map01212)

Modules:
* beta-Oxidation (M00087)

Genes in model organisms:
* Escherichia coli K-12 MG1655: fadE
* Pseudomonas aeruginosa PAO1: PA2815

Cross-references:
* COG: COG1960

References:
* Campbell JW and Cronan JE Jr. The enigmatic Escherichia coli fadE gene is yafH. J Bacteriol 184:3759-64 (2002) doi:10.1128/JB.184.13.3759-3764.2002
